SLM4 (SGD:S000000281)
GO-CAM causal activity model. Organism: Saccharomyces cerevisiae S288C.

Annotated activities:
- SLM4 acts in signal transduction [mutant phenotype: PMID 15539461]
- SLM4 has no recorded molecular function [no data found: GO_REF:0000015]
- SLM4 acts in microautophagy [mutant phenotype: PMID 15989961]
Other statements:
- SLM4 (located in cytoplasm) [high throughput direct assay: PMID 11914276]
- SLM4 (located in fungal-type vacuole membrane) [direct assay: PMID 23708375]
- SLM4 (located in late endosome membrane) [direct assay: PMID 16732272]
- SLM4 (part of Ragulator complex) [direct assay: PMID 16732272]